indole-3-acetate inactivation I (MetaCyc pathway; reactions matched in BKMS-react)

- no enzyme assigned: (indol-3-yl)acetate + H2O + oxidized electron carrier = 2-oxoindole-3-acetate + reduced two electron carrier
   note: natural substrates, generic
   ids: MetaCyc RXN-3181
-  (EC 2.4.1): 7-hydroxy-2-oxindole-3-acetate + glucosylated D-glucose acceptor = 7-hydroxy-2-oxindole-3-acetate glucoside + non glucosylated D-glucose acceptor
   note: natural substrates, generic
   ids: MetaCyc RXN-3183
- no enzyme assigned: 2-oxoindole-3-acetate = 7-hydroxy-2-oxindole-3-acetate
   note: natural substrates
   ids: MetaCyc RXN-3182
Gene names in square brackets are Swiss-Prot proteins with that EC number.